MNXR171052: tRNAmet cytidine acetate ligase

Reaction: cytidine(34) in elongator tRNA(Met) + acetate + ATP = N(4)-acetylcytidine(34) in elongator tRNA(Met) + diphosphate + AMP
Not balanced or not checked.
Compounds:
- cytidine(34) in elongator tRNA(Met) (MNXM1090209; rheaG:10693)
- acetate (MNXM26; chebi:30089), C2H3O2, charge -1, SMILES CC(=O)[O-]
- ATP (MNXM3; chebi:30616), C10H12N5O13P3, charge -4, SMILES NC1=NC=NC2=C1N=CN2[C@@H]1O[C@H](COP(=O)([O-])OP(=O)([O-])OP(=O)([O-])[O-])[C@@H](O)[C@H]1O
- N(4)-acetylcytidine(34) in elongator tRNA(Met) (MNXM1090210; rheaG:10694)
- diphosphate (MNXM11; chebi:33019), HO7P2, charge -3, SMILES [H]OP(=O)([O-])OP(=O)([O-])[O-]
- AMP (MNXM728294; chebi:456215), C10H12N5O7P, charge -2, SMILES NC1=NC=NC2=C1N=CN2[C@@H]1O[C@H](COP(=O)([O-])[O-])[C@@H](O)[C@H]1O
EC numbers: 6.3.1.22 (tRNAmet cytidine acetate ligase)

The same reaction in each source database:
- Rhea 58144: cytidine(34) in elongator tRNA(Met) + acetate + ATP = N(4)-acetylcytidine(34) in elongator tRNA(Met) + AMP + diphosphate
